A mathematical model (Severe acute respiratory syndrome coronavirus 2; Homo sapiens)

Compartments: Wuhan (size 1) NCIT:C16428

Species
- Susceptible: initial 1e+07
- Exposed: initial 0
- Infected: initial 1; NCIT:C171133
- Recovered: initial 0
- Total_population: initial 1e+07

Reactions
1. Susceptible_to_Exposed: Susceptible => Exposed
   modifiers: Infected (raises the rate), Total_population (lowers the rate)
   rate = Wuhan * Rate_Law_for_reaction(beta, Susceptible, Infected, Total_population)
2. Exposed_to_Infected: Exposed => Infected
   rate = Wuhan * omega * Exposed
   NCIT:C128320, NCIT:C171133
3. Infected_to_Recovered: Infected => Recovered
   rate = Wuhan * gamma * Infected
   NCIT:C25746

Rules and equations
- beta = k * beta_o

Functions
- Rate_Law_for_reaction(beta, S, I, N) = beta * S * I / N

Parameters
beta_o = 0.1; k = 10; gamma = 0.097561; omega = 0.142857

Initial assignments
- Susceptible = Total_population - Exposed - Infected - Recovered

This is Fang2020 - SEIR model of COVID-19 transmission considering government interventions in Wuhan (BioModels BIOMD0000000984).

Organism: Severe acute respiratory syndrome coronavirus 2; Homo sapiens
Publication: PMID 32141624
Annotated as: DOID:0080600

Using the parameterized susceptible‐exposed‐infectious‐recovered model, we simulated the spread dynamics of coronavirus disease 2019 (COVID‐19) outbreak and impact of different control measures, conducted the sensitivity analysis to identify the key factor, plotted the trend curve of effective reproductive number (R), and performed data fitting after the simulation. By simulation and data fitting, the model showed the peak existing confirmed cases of 59 769 arriving on 15 February 2020, with the coefficient of determination close to 1 and the fitting bias 3.02%, suggesting high precision of the datafitting results. More rigorous government control policies were associated with a slower increase in the infected population. Isolation and protective procedures would be less effective as more cases accrue, so the optimization of the treatment plan and the development of specific drugs would be of more importance. There was an upward trend of R in the beginning, followed by a downward trend, a temporary rebound, and another continuous decline. The feature of high infectiousness for severe acute respiratory syndrome coronavirus 2(SARS‐CoV‐2) led to an upward trend, and government measures contributed to the temporary rebound and declines. The declines of R could be exploited as strong evidence for the effectiveness of the interventions. Evidence from the fourphase stringent measures showed that it was significant to ensure early detection, early isolation, early treatment, adequate medical supplies, patients’ being admitted to designated hospitals, and comprehensive therapeutic strategy. Collaborative efforts are required to combat the novel coronavirus, focusing on both persistent strict domestic interventions and vigilance against exogenous imported cases.